Reaction: Ceramide + D-galactose = A-GALACTOSYLCERAMIDE + H2O
Not balanced or not checked.
Compounds:
- Ceramide (MNXM1105911; seedM:cpd00167), C19H36NO3*, charge 0, SMILES [*]C(=O)N[C@@H](CO)[C@H](O)/C=C/CCCCCCCCCCCCC
- D-galactose (MNXM1108176; chebi:4139), C6H12O6, charge 0, SMILES OC[C@H]1OC(O)[C@H](O)[C@@H](O)[C@H]1O
- A-GALACTOSYLCERAMIDE (MNXM728862; seedM:cpd22221), C25H46NO8*, charge 0, SMILES [*]C(=O)N[C@@H](CO[C@@H]1O[C@H](CO)[C@H](O)[C@H](O)[C@H]1O)[C@H](O)/C=C/CCCCCCCCCCCCC
- H2O (WATER; mnx:WATER), H2O, charge 0, SMILES [H]O[H]

The same reaction in each source database:
- ModelSEED: H2O + A-GALACTOSYLCERAMIDE = Galactose + Ceramide

Names: galactosylceramidase
EC numbers: 3.2.1.46 (galactosylceramidase)
Source identifiers: ModelSEED rxn43529
MetaNetX MNXR185214
